Paper: HIF-1α pathway: role, regulation and intervention for cancer therapy. Georgina N. Masoud, et al. Acta Pharm Sin B. 2015 Sep;5(5):378-389. PMC4629436, F40
Pathway figure: HIF-1A pathway: role, regulation and intervention for cancer therapy
